Category: Sudden Cardiac Death
Organism: Homo sapiens
Source: DisGeNet, disease

Members (6):
- AKAP10, DSP, LMNA, MYBPC3, TMEM43, TNNT2